Lipid particles composition
Homo sapiens pathway, WikiPathways WP3601
Classified as: lipid metabolic pathway

This particle describes the chemical composition of various lipid particles. See also WP430 for a basic overview of cholesterol synthesis, and for the disease related to the lipoproteins in this pathway see WP4522.

Additional sources
A. Goldberg, Overview of Lipid Metabolism, 2015..

Interactions (the order is not curated; it follows the arrows of the diagram):
1. Apo E (APOE) binds LDLR (PMID 3283935)
2. cholesterol binds LDLR
3. cholesterol => cholesterol (catalysed by ROS; PMID 9054771)
4. cholesterol => cholesteryl ester (catalysed by LCAT)
5. cholesteryl ester -> cholesteryl ester (stimulated by CETP)
6. Apo C-II (APOC2) stimulates LPL
7. TG => (FA, glycerol) (catalysed by LPL)

Also drawn, without a connecting line: cholesterol; HDL; VLDL; IDL; LDL; Chylomicron; oxLDL

Genes and proteins (10): APOC3, APOC2, CETP, LDLR, APOA2, APOE, LCAT, APOA1, LPL, APOB

Metabolites: ROS, cholesteryl ester, HDL, cholesterol, TG, FA, LDL, VLDL, glycerol, oxLDL

Diagram labels: aka LDL1; aka LDL2
References:
- Steinberg D (1997) Lewis A. Conner Memorial Lecture. Oxidative modification of LDL and atherogenesis. Circulation. PMID 9054771
- Mahley RW (1988) Apolipoprotein E: cholesterol transport protein with expanding role in cell biology. Science. PMID 3283935